Curated chemical-gene interactions, Comparative Toxicogenomics Database
Organism: Rattus norvegicus

The compound results in increased activity of protein:
- Casp3 (PMID 12588799)
- Ppp1cc (PMID 15361069)

The compound affects the localization of protein:
- Cycs (PMID 12588799)

The compound results in decreased phosphorylation of protein:
- Rb1 (PMID 15361069)

Interactions in context:
- PRKN protein inhibits the reaction [the compound results in increased activity of CASP3 protein] (PMID 12588799)
- PRKN protein inhibits the reaction [the compound affects the localization of CYCS protein] (PMID 12588799)
- [Lipopolysaccharides co-treated with IFNG protein] results in increased abundance of the compound (PMID 15223066)
- [Bezafibrate results in increased activity of PPARA protein] which results in increased abundance of the compound (PMID 18024222)
- epoxomicin inhibits the reaction [PRKN protein results in decreased susceptibility to the compound] (PMID 12588799)
- PRKN protein results in decreased susceptibility to the compound (PMID 12588799)
- SCD1 protein inhibits the reaction [Palmitic Acid results in increased abundance of the compound] (PMID 22413010)
- SCD1 protein inhibits the reaction [stearic acid results in increased abundance of the compound] (PMID 22413010)

Effects on cell and tissue processes:
- the compound promotes the reaction [Gentamicins results in increased apoptotic process], in Organ of Corti, Hair Cells, Auditory, Cells, Cultured (PMID 20709153)
- the compound results in increased cell death, in Organ of Corti, Hair Cells, Auditory, Cells, Cultured (PMID 20709153)
- [Streptozocin affects ceramide metabolic process] which affects the abundance of the compound, in Retina, Mitochondria (PMID 32481596)
- Taurodeoxycholic Acid inhibits the reaction [[Tunicamycin affects ceramide metabolic process] which results in increased abundance of the compound], in Liver (PMID 33527851)
- Taurodeoxycholic Acid inhibits the reaction [[Tunicamycin affects ceramide metabolic process] which results in increased abundance of the compound], in Kidney (PMID 33527851)
- [Tunicamycin affects ceramide metabolic process] which results in increased abundance of the compound, in Liver (PMID 33527851)
- [Tunicamycin affects ceramide metabolic process] which results in increased abundance of the compound, in Kidney (PMID 33527851)
- [Tobacco Smoke Pollution affects lipid homeostasis] which results in decreased abundance of the compound, in Liver (PMID 29545142)
- [1,2-bis(2,4,6-tribromophenoxy)ethane affects lipid metabolic process] which affects the abundance of the compound, in Serum (PMID 38969211)
- [daidzein affects lipid metabolic process] which results in decreased abundance of the compound, in Plasma (PMID 39954026)

Compound: Ceramides (MeSH D002518)
